Caption: The major ascending routes through which gustatory and visceral signals are transmitted from the periphery to the hindbrain and forebrain are illustrated. Blue lines represent the putative gustatory pathways. Red lines represent the putative visceroceptive pathways. Although these two sources of input ascend the central nervous system (CNS) in a roughly parallel manner, there are some notable distinctions. For instance, it appears that neurons originating in the caudal (visceral) NTS project to key structures in the forebrain in two distinct ways. One comprises a set of direct projections to several subnuclei in hypothalamus, the amygdala, the ventral tegmental area (VTA), the nucleus accumbens, just to name a few. The other pathway ultimately reaches many of these same ventral forebrain structures, but through a relay in lateral parabrachial nucleus (lPBN). A second putatively visceroceptive pathway emerges from the lPBN as well. These afferents project to the thalamus [ventroposterolateral parvicellular (VLMpc)] and, from there, to insular cortex (IC) [i.e., visceral cortex (VC)]. The functional relevance of this, both with respect to the separate pathways and to the redundancies, remains to be more fully elucidated, but there is some evidence that these populations are involved in different aspects of ingestive behavior. Additionally, cNTS neurons project to medullary motor nuclei, presumably to subserve various digestive reflexes. A subpopulation of gustatory neurons in the rostral nucleus of the solitary tract (rNTS) likewise project locally to motor nuclei, which are involved in oromotor, salivatory, and digestive reflexes, while a separate population of gustatory neurons originating in the rNTS terminate in the parabrachial nucleus (PBN), primarily the medial PBN (mPBN). From there, two forebrain-projecting gustatory pathways emerge. Some neurons in the mPBN project to the thalamus [ventroposteromedial parvicellular (VPMpc)] and then onto the gustatory cortex (GC), terminating in close proximity to VC. In general, the nucleus tractus solitarius (NTS)→PBN→thalamus→IC pathway maintains a rough topographic organization throughout. The second pathway that emerges from the mPBN targets various ventral forebrain structures, with particularly dense inputs to the central amygdala (CeA) and the lateral hypothalamus (LH). Spinal afferents from the gut appear to be highly connected to many of these same structures (here represented in dark red arrows). These neurons synapse in the caudal NTS, reticular formation (RF), lPBN, and several subnuclei with the thalamus (and then onto various cortical structures including IC). The visceroceptive afferents of the spinal system reach the amygdala (in particular, the CeA) and the hypothalamus by way of these various tracts. There is also suggestion of direct spino-hypothalamic and spino-amygdalar tracts. Blood-borne signals (e.g., physiological, metabolic, inflammatory, and toxin-related) are also sensed in circumventricular organs (CVOs) of the hindbrain and forebrain [e.g., area postrema (AP), median eminence (me), subfornical organ, and the vascular organ of lamina terminalis]. For clarity’s sake, some projections were omitted, including projections from cNTS to ventrolateral medulla, mPBN and lPBN to the RF, PBN to zona incerta, PBN to substantia inominata, VPMpc to amygdala, among others. It is important to note these routes are color-coded according to their presumptive role (gustatory vs. visceral), but in many cases, this has yet to be confirmed with functional measures. Moreover, this schematic does not show pathways of cross-talk among cells within a particular brain area; such local connections likely represent a significant means of integrative processing. CT, chorda tympani; GSP, greater superficial petrosal; GL, glossopharyngeal; SLN, superior laryngeal nerve; DMNX, dorsal motor nucleus of the vagus; HG, hypoglossal nucleus; NA, nucleus accumbens; VTA, ventral tegmental area; ARC, arcuate nucleus; PVH, paraventricular nucleus; DMH, dorsomedial nucleus; BNST, bed nucleus of the stria terminalis; BLA, basolateral amygdala.
Paper: The Functional and Neurobiological Properties of Bad Taste. Lindsey A. Schier, et al. Physiol Rev. 2019 Jan 1;99(1):605-663. PMC6442928, F4
Pathway figure: The major ascending routes through which gustatory and visceral signals are transmitted from the periphery to the hindbrain and forebrain are illustrated
